# homocysteine
Type: small molecule
Organism: Homo sapiens
Identifier: CHEBI:17230

Curated causal relations that act on it:
1. MTR (Methionine synthase) down-regulates the quantity of homocysteine (small molecule) by chemical modification.
  Evidence (PMID 10520212; Homo sapiens): Methionine synthase is a vitamin B12-dependent enzyme that catalyses the remethylation of homocysteine to methionine. Therefore, defects in this enzyme may result in elevated homocysteine levels.